Organism: Homo sapiens

Steps (the source gives no order):

Reaction 1: CTL1-5 can mediate the uptake of choline
Cho [extracellular region] → Cho [cytosol]
Catalysed by: CTL1-5 [plasma membrane], choline transmembrane transporter activity
Choline (Cho) transports from the extracellular space through the plasma membrane via the choline transporter-like proteins (SLC44A1-5 also known as CTL1-5) to the cytosol (Okuda & Haga 2000, Traiffort et al. 2005, O'Regan et al. 2000).
CTL1 is broadly expressed on leukocytes and endothelial cells (Wille et al. 2001). CTL2 is highly expressed in human inner ear and is the target of antibody-induced hearing loss (Nair et al. 2004).
Where:
  Cho = choline
  CTL1-5 = any of SLC44A1, SLC44A2, SLC44A3, SLC44A4, SLC44A5
Evidence (PubMed): 15715662, 14973250, 11068039, 10677542, 11698453
Follows, from another pathway: Acetylcholine clearance from synaptic cleft
Leads on, in another pathway, to: choline(out) + n H(+)(in) = choline(in) + n H(+)(out); Synthesis of o-acetylcholine; Cho is phosphorylated to PCho by CHK dimer

Reaction 2: SOAT can transport taurolithocholate-3-sulphate
2 Na+ [extracellular region] + taurolithocholate sulfate [extracellular region] → 2 Na+ [cytosol] + taurolithocholate sulfate [cytosol]
Catalysed by: SLC10A6 [plasma membrane], bile acid:sodium symporter activity
The human SLC10A6 gene encodes a sodium-dependant organic anion transporter, SOAT. Highest expressions of the gene are in testis, placenta and pancreas. Unlike the other SLC10A gene products, SOAT shows no affinity for binding bile acids. However, SOAT is able to transport sulpho-conjugated bile acids such as taurolithocholate 3-sulphate (Geyer J et al, 2007). It can also transport the structurally similar sulphated steroids (not shown here), thus SOAT may play a role in delivery of these prohormones to testis, pancreas and placenta.
Where:
  taurolithocholate sulfate = taurolithocholic acid sulfate
Evidence (PubMed): 17491011

Reaction 3: Sodium- and chloride-dependent choline transport by CHT
Cho [extracellular region] + Na+ [extracellular region] + Cl- [extracellular region] → Na+ [cytosol] + Cho [cytosol] + Cl- [cytosol]
Catalysed by: SLC5A7 [plasma membrane], choline transmembrane transporter activity
The human SLC5A7 gene encodes a sodium- and chloride-dependent, high affinity choline transporter, CHT (Apparsundaram et al. 2000). CHT transports choline (Cho) from the extracellular space into neuronal cells and is dependent on Na+ and Cl- ions for transport (Okuda & Haga 2000). Choline uptake is the rate-limiting step in acetylcholine synthesis.
Evidence (PubMed): 11027560, 11068039
Leads on, in another pathway, to: Synthesis of o-acetylcholine

Participating genes (7): SLC10A6, SLC44A1, SLC44A2, SLC44A3, SLC44A4, SLC44A5, SLC5A7

Name of the pathway: SLC-mediated bile acid transport
Reactome R-HSA-9958517; GO: bile acid and bile salt transport (GO:0015721)

Parent pathway: SLC-mediated transport of organic anions

This pathway serves as collection of reactions categorized as SLC-mediated bile acid transport
Evidence (PubMed): 15715662, 11068039